Organism: Talaromyces islandicus (Penicillium islandicum)

Member: FAD-dependent monooxygenase cctM, gene cctM, UniProt A0A0U1LQD9, EC 1.-.-.-
  Cofactors: FAD
  Function: FAD-dependent monooxygenase; part of the gene cluster that mediates the biosynthesis of the mycotoxin cyclochlorotine, a hepatotoxic and carcinogenic cyclic chlorinated pentapeptide (PubMed:26954535, PubMed:33736433). The function of cctM within the pathway, if any, remains undetermined (PubMed:33736433). The NRPS cctN initially catalyzes the condensation of L-serine (Ser), Pro, L-2-aminobutyrate (2Abu), Ser, and beta-Phe in this order to produce isocyclotine. After the dichlorination of Pro2 catalyzed by cctP2 to produce isocyclochlorotine, the cctO-mediated transacylation of isocyclochlorotine can furnish cyclochlorotine. The subsequent hydroxylation of cyclochlorotine by cctR yields hydroxycyclochlorotine as the final product. CctP1 probably acts as a phenylalanine aminomutase and provides the uncommon building block beta-Phe. Furthermore, 2Abu can be synthesized from threonine by one of the threonine dehydratases and transaminases localized outside of the cluster. The functions of the remaining proteins encoded by the cluster, cctM and cctT, have not been identified yet (Probable) (PubMed:33736433).
  Evidence for the pathway: curator inference (PMID:26954535)
Member: Cyclochlorotine synthetase, gene cctN, UniProt A0A0U1LQE6, EC 6.3.2.-
  Function: Nonribosomal peptide synthetase; part of the gene cluster that mediates the biosynthesis of the mycotoxin cyclochlorotine, a hepatotoxic and carcinogenic cyclic chlorinated pentapeptide (PubMed:26954535, PubMed:33736433, PubMed:41518250). Within the pathway, The NRPS cctN initially catalyzes the condensation of L-serine (Ser), Pro, L-2-aminobutyrate (2Abu), Ser, and beta-Phe in this order. During the chain elongation, side-chain hydroxy group of Ser4 would be used as a nucleophile, giving isocyclotine as a product of terminal condensation-like (CT) domain-catalyzed cyclization (PubMed:26954535, PubMed:33736433, PubMed:41518250). After the dichlorination of Pro2 catalyzed by cctP2 to produce isocyclochlorotine, the cctO-mediated transacylation of isocyclochlorotine can furnish cyclochlorotine. The subsequent hydroxylation of cyclochlorotine by cctR yields hydroxycyclochlorotine as the final product. CctP1 probably acts as a phenylalanine aminomutase and provides the uncommon building block beta-Phe. Furthermore, 2Abu can be synthesized from threonine by one of the threonine dehydratases and transaminases localized outside of the cluster. The functions of the remaining proteins encoded by the cluster, cctM and cctT, have not been identified yet (Probable) (PubMed:33736433).
  Evidence for the pathway: experimental (PMID:26954535)
Member: Transacylase cctO, gene cctO, UniProt A0A0U1LQF6, EC 2.3.1.-
  Location: Membrane; Single-pass membrane protein
  Function: Transacylase; part of the gene cluster that mediates the biosynthesis of the mycotoxin cyclochlorotine, a hepatotoxic and carcinogenic cyclic chlorinated pentapeptide (PubMed:26954535, PubMed:33736433, PubMed:41518250). Within the pathway, cctO catalyzes the intramolecular O,N-transacylation from isocyclochlorotine to cyclochlorotine (PubMed:33736433, PubMed:41518250). The NRPS cctN initially catalyzes the condensation of L-serine (Ser), Pro, L-2-aminobutyrate (2Abu), Ser, and beta-Phe in this order to produce isocyclotine. After the dichlorination of Pro2 catalyzed by cctP2 to produce isocyclochlorotine, the cctO-mediated transacylation of isocyclochlorotine can furnish cyclochlorotine. The subsequent hydroxylation of cyclochlorotine by cctR yields hydroxycyclochlorotine as the final product. CctP1 probably acts as a phenylalanine aminomutase and provides the uncommon building block beta-Phe. Furthermore, 2Abu can be synthesized from threonine by one of the threonine dehydratases and transaminases localized outside of the cluster. The functions of the remaining proteins encoded by the cluster, cctM and cctT, have not been identified yet (Probable) (PubMed:33736433).
  Evidence for the pathway: experimental (PMID:33736433)
Member: Phenylalanine aminomutase (L-beta-phenylalanine forming), gene cctP1, UniProt P9WEN6, EC 5.4.3.10
  L-phenylalanine = (3R)-beta-phenylalanine [RHEA:34395] PMID:33736433
  Evidence for the pathway: experimental (PMID:33736433)
Member: Chlorinase cctP2, gene cctP2, UniProt P9WEN7, EC 2.5.1.-
  Function: Chlorinase; part of the gene cluster that mediates the biosynthesis of the mycotoxin cyclochlorotine, a hepatotoxic and carcinogenic cyclic chlorinated pentapeptide (PubMed:33736433, PubMed:41518250). Within the pathway, cctP2 catalyzes the formation of isocyclochlorotine via dichlorination of the Pro from the isocyclotine skeleton (PubMed:33736433, PubMed:41518250). The NRPS cctN initially catalyzes the condensation of L-serine (Ser), Pro, L-2-aminobutyrate (2Abu), Ser, and beta-Phe in this order to produce isocyclotine. After the dichlorination of Pro2 catalyzed by cctP2 to produce isocyclochlorotine, the cctO-mediated transacylation of isocyclochlorotine can furnish cyclochlorotine. The subsequent hydroxylation of cyclochlorotine by cctR yields hydroxycyclochlorotine as the final product. CctP1 probably acts as a phenylalanine aminomutase and provides the uncommon building block beta-Phe. Furthermore, 2Abu can be synthesized from threonine by one of the threonine dehydratases and transaminases localized outside of the cluster. The functions of the remaining proteins encoded by the cluster, cctM and cctT, have not been identified yet (Probable) (PubMed:33736433).
  Evidence for the pathway: experimental (PMID:33736433)
Member: MFS-type transporter cctQ, gene cctQ, UniProt A0A0U1LSP7
  Location: Membrane; Multi-pass membrane protein
  Function: MFS-type transporter; part of the gene cluster that mediates the biosynthesis of the mycotoxin cyclochlorotine, a hepatotoxic and carcinogenic cyclic chlorinated pentapeptide (PubMed:26954535, PubMed:33736433). Most likely responsible for cyclochlorotine secretion and thereby may contribute to intrinsic resistance (Probable).
  Evidence for the pathway: experimental (PMID:33736433)
Member: Hydroxylase cctR, gene cctR, UniProt A0A0U1LR74, EC 1.-.-.-
  Location: Membrane; Single-pass membrane protein
  Function: Hydroxylase; part of the gene cluster that mediates the biosynthesis of the mycotoxin cyclochlorotine, a hepatotoxic and carcinogenic cyclic chlorinated pentapeptide (PubMed:26954535, PubMed:33736433, PubMed:41518250). Within the pathway, cctR performs the last step by hydroxylating cyclochlorotine to yield hydroxycyclochlorotine (PubMed:33736433, PubMed:41518250). The NRPS cctN initially catalyzes the condensation of L-serine (Ser), Pro, L-2-aminobutyrate (2Abu), Ser, and beta-Phe in this order to produce isocyclotine. After the dichlorination of Pro2 catalyzed by cctP2 to produce isocyclochlorotine, the cctO-mediated transacylation of isocyclochlorotine can furnish cyclochlorotine. The subsequent hydroxylation of cyclochlorotine by cctR yields hydroxycyclochlorotine as the final product. CctP1 probably acts as a phenylalanine aminomutase and provides the uncommon building block beta-Phe. Furthermore, 2Abu can be synthesized from threonine by one of the threonine dehydratases and transaminases localized outside of the cluster. The functions of the remaining proteins encoded by the cluster, cctM and cctT, have not been identified yet (Probable) (PubMed:33736433).
  Evidence for the pathway: experimental (PMID:33736433)
Member: ABC-type transporter cctS, gene cctS, UniProt A0A0U1LQE1
  Location: Membrane; Multi-pass membrane protein
  Function: ABC-type transporter; part of the gene cluster that mediates the biosynthesis of the mycotoxin cyclochlorotine, a hepatotoxic and carcinogenic cyclic chlorinated pentapeptide (PubMed:26954535, PubMed:33736433). CctS is essential for the biosynthesis of cyclochlorotine, maybe as a chloride channel that supplies chloride for chlorination by cctP2 (Probable).
  Evidence for the pathway: experimental (PMID:33736433)

Pathway: Mycotoxin biosynthesis in Talaromyces islandicus (Penicillium islandicum).
